Scube2 (MGI:MGI:1928765)
Organism: Mus musculus
Type: Gene Ontology causal activity model

Annotated activities:
- Scube2 has hedgehog family protein binding; input Ihh [PMID 25639508]
- Scube2 has identical protein binding [GO_REF:0000008]
- Scube2 acts causally upstream of or within positive regulation of osteoblast differentiation [PMID 25639508]
- Scube2 acts causally upstream of or within positive regulation of chondrocyte proliferation [PMID 25639508]
- Scube2 acts causally upstream of or within positive regulation of smoothened signaling pathway [PMID 25639508]
- Scube2 acts causally upstream of or within chondrocyte differentiation involved in endochondral bone morphogenesis [PMID 25639508]
- Scube2 acts causally upstream of or within positive regulation of ossification [PMID 25639508]
- Scube2 has protein binding; input Ptch1 [PMID 25639508]
Other statements:
- Scube2 (located in extracellular region) [GO_REF:0000008]
- Scube2 (located in extrinsic component of plasma membrane) [GO_REF:0000008]